Organism: Clostridium kluyveri (strain NBRC 12016)

Member: Phosphatidylglycerol--prolipoprotein diacylglyceryl transferase, gene lgt (CKR_2392), UniProt B9E4L8, EC 2.5.1.145
  L-cysteinyl-[prolipoprotein] + a 1,2-diacyl-sn-glycero-3-phospho-(1'-sn-glycerol) = an S-1,2-diacyl-sn-glyceryl-L-cysteinyl-[prolipoprotein] + sn-glycerol 1-phosphate + H(+) [RHEA:56712]
  Location: Cell membrane; Multi-pass membrane protein
  Function: Catalyzes the transfer of the diacylglyceryl group from phosphatidylglycerol to the sulfhydryl group of the N-terminal cysteine of a prolipoprotein, the first step in the formation of mature lipoproteins.
  Evidence for the pathway: by sequence model

Pathway: lipoprotein biosynthesis (diacylglyceryl transfer) (protein modification) in Clostridium kluyveri (strain NBRC 12016).
